Signaling pathways involved in platelet-mediated NET formation
Platelets: New Bricks in the Building of Neutrophil Extracellular Traps. Agostina Carestia, et al. Front Immunol. 2016;7:271. PMC4933697, F2

Signaling pathways involved in platelet-mediated NET formation. NETosis mediated by platelets requires activation of both human platelet and neutrophils ERK and Src kinases. In addition, PI3K signaling pathway in neutrophils is also required for NET formation. While NADPH oxidase in neutrophils is necessary to induce NET formation in mice, the signaling pathways in platelets are still not identified.

Automatic matches of the figure's words to Homo sapiens gene names (unchecked): TLR4, PAM, CSK, SRC, TLR2, MPO
